# Geranyl diphosphate
KEGG compound C00341

[Properties]
Formula: C10H20O7P2
Exact mass: 314.0684
Mol weight: 314.21

[Reactions]
Dimethylallyl diphosphate + Isopentenyl diphosphate <=> Diphosphate + Geranyl diphosphate (R01658, EC 2.5.1.1)
Geranyl diphosphate + Isopentenyl diphosphate <=> Diphosphate + trans,trans-Farnesyl diphosphate (R02003, EC 2.5.1.10)
Geranyl diphosphate + H2O <=> (-)-endo-Fenchol + Diphosphate (R02004, EC 4.2.3.10)
Geranyl diphosphate + H2O <=> Sabinene hydrate + Diphosphate (R02006, EC 4.2.3.11)
(+)-Bornyl diphosphate <=> Geranyl diphosphate (R02007, EC 5.5.1.8)
Geranyl diphosphate <=> Myrcene + Diphosphate (R02009, EC 4.2.3.15)
Geranyl diphosphate <=> Terpinolene + Diphosphate (R02010, EC 4.2.3.113)
Geranyl diphosphate <=> Camphene + Diphosphate (R02011, EC 4.2.3.-)
Geranyl diphosphate <=> (S)-Limonene + Diphosphate (R02013, EC 4.2.3.16)
Geranyl diphosphate <=> (-)-alpha-Pinene + Diphosphate (R05765, EC 4.2.3.119)
Geranyl diphosphate <=> (-)-beta-Pinene + Diphosphate (R05766, EC 4.2.3.120)
Geranyl diphosphate <=> (R)-Limonene + Diphosphate (R06120, EC 4.2.3.20)
Geranyl diphosphate + H2O <=> (-)-alpha-Terpineol + Diphosphate (R06421, EC 4.2.3.108, 4.2.3.111)
Geranyl diphosphate + H2O <=> (+)-Linalool + Diphosphate (R07631, EC 4.2.3.25)
Geranyl diphosphate + H2O <=> (-)-Linalool + Diphosphate (R07632, EC 4.2.3.26)
Geranyl diphosphate <=> Nerol (R08393)
Geranyl diphosphate <=> cis-Citral (R08394)
Geranyl diphosphate <=> Car-3-ene + Diphosphate (R08395)
Geranyl diphosphate + H2O <=> Geraniol + Diphosphate (R08396, EC 3.1.7.11, 3.1.7.3)
Geranyl diphosphate <=> beta-Citronellol (R08397)
Geranyl diphosphate <=> Geranial (R08398)
Geranyl diphosphate <=> (R)-(+)-Citronellal (R08399)
Geranyl diphosphate + Isopentenyl diphosphate <=> 2-cis,6-trans-Farnesyl diphosphate + Diphosphate (R08528, EC 2.5.1.68)
4-Hydroxybenzoate + Geranyl diphosphate <=> Geranyl-hydroxybenzoate + Diphosphate (R09040, EC 2.5.1.93)
Geranyl diphosphate + 7 Isopentenyl diphosphate <=> all-trans-Nonaprenyl diphosphate + 7 Diphosphate (R09250, EC 2.5.1.84)
S-Adenosyl-L-methionine + Geranyl diphosphate <=> S-Adenosyl-L-homocysteine + (E)-2-Methylgeranyl diphosphate (R09940, EC 2.1.1.255)
Geranyl diphosphate <=> Tricyclene + Diphosphate (R09961, EC 4.2.3.105)
Geranyl diphosphate <=> (E)-beta-Ocimene + Diphosphate (R09962, EC 4.2.3.106)
Geranyl diphosphate <=> (+)-3-Carene + Diphosphate (R09963, EC 4.2.3.107)
Geranyl diphosphate + H2O <=> 1,8-Cineole + Diphosphate (R09964, EC 4.2.3.108)
Geranyl diphosphate <=> (-)-Sabinene + Diphosphate (R09965, EC 4.2.3.109)
Geranyl diphosphate <=> (+)-Sabinene + Diphosphate (R09966, EC 4.2.3.110)
Geranyl diphosphate + H2O <=> (R)-(+)-alpha-Terpineol + Diphosphate (R09968, EC 4.2.3.112)
Geranyl diphosphate <=> gamma-Terpinene + Diphosphate (R09969, EC 4.2.3.114)
Geranyl diphosphate <=> alpha-Terpinene + Diphosphate (R09970, EC 4.2.3.115)
Geranyl diphosphate <=> (+)-Camphene + Diphosphate (R09971, EC 4.2.3.116)
Geranyl diphosphate <=> (-)-Camphene + Diphosphate (R09972, EC 4.2.3.117)
Geranyl diphosphate <=> (+)-alpha-Pinene + Diphosphate (R09974, EC 4.2.3.121)
Geranyl diphosphate <=> (+)-beta-Pinene + Diphosphate (R09975, EC 4.2.3.122)
Geranyl diphosphate + 2,4-Dihydroxy-6-pentylbenzoate <=> Diphosphate + Cannabigerolate (R10176, EC 2.5.1.102)
Geranyl diphosphate <=> (-)-Bornyl diphosphate (R10509, EC 5.5.1.22)
Geranyl diphosphate + Flaviolin <=> 3-Linalylflaviolin + Diphosphate (R10969, EC 2.5.1.123)
Geranyl diphosphate + 2-O,3-Dimethylflaviolin <=> Diphosphate + 6-Linalyl-2-O,3-dimethylflaviolin (R11086, EC 2.5.1.124)
Geranyl diphosphate + 2-O,3-Dimethylflaviolin <=> Diphosphate + 7-O-Geranyl-2-O,3-dimethylflaviolin (R11087, EC 2.5.1.125)
Geranyl diphosphate + H2O <=> Geranyl phosphate + Orthophosphate (R11551, EC 3.6.1.68)
Geranyl diphosphate + Umbelliferone <=> Diphosphate + 8-Geranylumbelliferone (R11602, EC 2.5.1.138)
Geranyl diphosphate + Esculetin <=> Diphosphate + 8-Geranylesculetin (R11603, EC 2.5.1.138)
Geranyl diphosphate <=> beta-Thujene + Diphosphate (R11842, EC 4.2.3.177)
Geranyl diphosphate + 3-[(Z)-2-Isocyanoethenyl]-1H-indole <=> 3-Geranyl-3-[(Z)-2-isocyanoethenyl]-1H-indole + Diphosphate (R12089, EC 2.5.1.146)
Selenophosphoric acid + Geranyl diphosphate + tRNA containing 5-[(methylamino)methyl]-2-thiouridylate + H2O <=> 5-Methylaminomethyl-2-selenouridine in tRNA + (2E)-3,7-Dimethylocta-2,6-diene-1-thiol + Diphosphate + Orthophosphate (R12580, EC 2.9.1.3)
Geranyl diphosphate + tRNA containing 5-[(methylamino)methyl]-2-thiouridylate <=> 5-Methylaminomethyl-2-(S-geranyl)thiouridine in tRNA + Diphosphate (R12581, EC 2.9.1.3)
Bergaptol + Geranyl diphosphate <=> Bergamottin + Diphosphate (R12881, EC 2.5.1.-)
Geranyl diphosphate <=> (Z)-beta-Ocimene + Diphosphate (R13312, EC 4.2.3.228)

[Pathways]
Ubiquinone and other terpenoid-quinone biosynthesis (map00130)
Terpenoid backbone biosynthesis (map00900)
Monoterpenoid biosynthesis (map00902)
Biosynthesis of plant secondary metabolites (map01060)
Biosynthesis of terpenoids and steroids (map01062)
Biosynthesis of alkaloids derived from terpenoid and polyketide (map01066)
Biosynthesis of plant hormones (map01070)
Metabolic pathways (map01100)
Biosynthesis of secondary metabolites (map01110)
Biosynthesis of cofactors (map01240)

[Modules]
C10-C20 isoprenoid biosynthesis, bacteria (M00364)
C10-C20 isoprenoid biosynthesis, archaea (M00365)
C10-C20 isoprenoid biosynthesis, plants (M00366)
C10-C20 isoprenoid biosynthesis, non-plant eukaryotes (M00367)

[Classification]
Lipids > PR  Prenol lipids > PR01 Isoprenoids > PR0102 C10 isoprenoids (monoterpenes) > PR010201 Acyclic monoterpenoids
Phytochemical compounds > Terpenoids > Monoterpenoids (C10) > Linear monoterpenes

[Cross-references]
PubChem: 3634
LIPIDMAPS: LMPR0102010001
KNApSAcK: C00000846
PDB-CCD: GPP[PDBj]
NIKKAJI: J1.452.575K J39.583H
